RHEA:77571: a 1-acylglycerol + an acyl-CoA = a 1,3-diacylglycerol + CoA

Left side:
- a 1-acylglycerol [1-monoglyceride]: CHEBI:35759; formula C4H7O4R, charge 0; SMILES *C(=O)OCC(O)CO
- an acyl-CoA [acyl-CoA(4−)]: CHEBI:58342; formula C22H31N7O17P3SR, charge -4; SMILES [1*]C(=O)SCCNC(=O)CCNC(=O)[C@H](O)C(C)(C)COP(=O)([O-])OP(=O)([O-])OC[C@H]1O[C@@H](n2cnc3c(N)ncnc32)[C@H](O)[C@@H]1OP(=O)([O-])[O-]
Right side:
- a 1,3-diacylglycerol [1,3-diglyceride]: CHEBI:47777; formula C5H6O5R2, charge 0; SMILES [1*]C(=O)OCC(O)COC([2*])=O
- CoA [coenzyme A(4−)]: CHEBI:57287; formula C21H32N7O16P3S, charge -4; SMILES CC(C)(COP(=O)([O-])OP(=O)([O-])OC[C@H]1O[C@@H](n2cnc3c(N)ncnc32)[C@H](O)[C@@H]1OP(=O)([O-])[O-])[C@@H](O)C(=O)NCCC(=O)NCCS
Reaction SMILES (left to right): *C(=O)OCC(O)CO.[1*]C(=O)SCCNC(=O)CCNC(=O)[C@H](O)C(C)(C)COP(=O)([O-])OP(=O)([O-])OC[C@H]1O[C@@H](N2C=NC3=C2N=CN=C3N)[C@H](O)[C@@H]1OP(=O)([O-])[O-]>>[1*]C(=O)OCC(O)COC([2*])=O.CC(C)(COP(=O)([O-])OP(=O)([O-])OC[C@H]1O[C@@H](N2C=NC3=C2N=CN=C3N)[C@H](O)[C@@H]1OP(=O)([O-])[O-])[C@@H](O)C(=O)NCCC(=O)NCCS
Status: approved, chemically balanced.
General form of 10 reaction(s):
- a 1-acylglycerol + hexadecanoyl-CoA = an hexadecanoyl-acylglycerol + CoA (RHEA:65100)
- 1-hexadecanoylglycerol + (9Z)-octadecenoyl-CoA = 1-(9Z-octadecenoyl)-3-hexadecanoylglycerol + CoA (RHEA:77563)
- 1-(9Z-octadecenoyl)-glycerol + (9Z)-octadecenoyl-CoA = 1,3-di-(9Z-octadecenoyl)-glycerol + CoA (RHEA:77567)
- 1-octanoylglycerol + (9Z)-octadecenoyl-CoA = 1-octanoyl-3-(9Z-octadecenoyl)-glycerol + CoA (RHEA:77579)
- 1-octadecanoylglycerol + (9Z)-octadecenoyl-CoA = 1-octadecanoyl-3-(9Z-octadecenoyl)-glycerol + CoA (RHEA:77583)
- 1-dodecanoylglycerol + (9Z)-octadecenoyl-CoA = 1-dodecanoyl-3-(9Z-octadecenoyl)-glycerol + CoA (RHEA:77587)
- 1-(9Z,12Z-octadecadienoyl)-glycerol + (9Z)-octadecenoyl-CoA = 1-(9Z-octadecenoyl)-3-(9Z,12Z-octadecadienoyl)-glycerol + CoA (RHEA:77591)
- 1-(9Z,12Z,15Z-octadecatrienoyl)-glycerol + (9Z)-octadecenoyl-CoA = 1-(9Z,12Z,15Z-octadecatrienoyl)-3-(9Z-octadecenoyl)-glycerol + CoA (RHEA:77595)
- 1-tetradecanoylglycerol + (9Z)-octadecenoyl-CoA = 1-tetradecanoyl-3-(9Z-octadecenoyl)-glycerol + CoA (RHEA:77631)
- 1-(5Z,8Z,11Z,14Z-eicosatetraenoyl)-glycerol + (9Z)-octadecenoyl-CoA = 1-(5Z,8Z,11Z,14Z-eicosatetraenoyl)-3-(9Z-octadecenoyl)-glycerol + CoA (RHEA:77635)

Enzymes curated in Swiss-Prot (10 proteins, 5 organisms):
- Homo sapiens (Human): MOGAT2, 2-acylglycerol O-acyltransferase 2 (Q3SYC2; physiological direction left-to-right; experimental; PMID:12621063); MOGAT1, 2-acylglycerol O-acyltransferase 1 (Q96PD6; physiological direction left-to-right; by similarity)
- Mus musculus (Mouse): Mogat2, 2-acylglycerol O-acyltransferase 2 (Q80W94; physiological direction left-to-right; experimental; PMID:12621063, PMID:12730219); Mogat1, 2-acylglycerol O-acyltransferase 1 (Q91ZV4; physiological direction left-to-right; experimental; PMID:12077311, PMID:12621063)
- Bos taurus (Bovine): MOGAT1, 2-acylglycerol O-acyltransferase 1 (Q70VZ7; physiological direction left-to-right; by similarity)
- Xenopus laevis (African clawed frog): mogat2-a, 2-acylglycerol O-acyltransferase 2-A (Q2KHS5; physiological direction left-to-right; by similarity); mogat1, 2-acylglycerol O-acyltransferase 1 (Q3KPP4; physiological direction left-to-right; by similarity); mogat2-b, 2-acylglycerol O-acyltransferase 2-B (Q5M7F4; physiological direction left-to-right; by similarity)
- Xenopus tropicalis (Western clawed frog) (Silurana tropicalis): mogat1, 2-acylglycerol O-acyltransferase 1 (Q28C88; physiological direction left-to-right; by similarity); mogat2, 2-acylglycerol O-acyltransferase 2 (Q5M8H5; physiological direction left-to-right; by similarity)

Literature: PMID:12621063, PMID:12730219
